# Cocaine Abuse
Organism: Homo sapiens
Source: DisGeNet, disease

Members (105):
- ADRA1A, AGO2, ANKK1, APOL2, ARC, ATP9B, BCHE, BDNF, CALM1, CALM2, CAMK2A, CAMK2B, CAMK4, CARTPT, CCKBR, CCSER1, CES1, CES2, CHRM5, CHRNA4, CNR1, COL21A1, COMT, CREB1, CRH, CRHBP, CRHR1, CRHR2, DECR1, DNAH8, DRD1, DRD2, DRD3, EGR1, EHMT2, ESR2, FDFT1, FGF2, FOS, FOSB, GABBR1, GABRA2, GABRG2, GAD1, GAD2, GCC1, GDNF, GHRL, GPHN, GPSM1
- GRIA1, GRIA2, GRIN1, GRK3, GRM5, HCRT, HCRTR1, HDAC4, HDAC5, HOMER1, HOMER2, HTR1A, HTR1B, HTR2A, HTR2C, ICE2, ILK, JUND, KLHL5, LRRC7, MANEA, MAPK1, MAPK3, MECP2, NGF, NPS, NPY, NPY2R, NR3C1, NR4A2, NRGN, NTRK2, OPRK1, OPRM1, PDYN, PITX3, PLP1, POMC, PRL, PRMT6, RECK, RPS6KA5, SCARB1, SIGMAR1, SLC1A2, SLC6A3, SLC6A4, SMAD3, SMARCA4, SNCA
- SRCIN1, SYT13, TACR3, TENM3, TYK2